Organism: Saccharomyces cerevisiae S288C
Source: Saccharomyces Genome Database

Targets (1):
- POL30 (YBR088C), proliferating cell nuclear antigen: mitotic S phase

Regulator: UBP10
Regulator gene: YNL186W, ubiquitin-specific protease UBP10
